# C1c-C5a:N1b+*-*+O5a:C1a+C1a-C1a+C1a
KEGG reaction class RC01425 (atom-type changes at the reaction centre, the different atoms and the matched atoms)

## Substrate-product pairs
Acetone / Atrazine
Acetone / Deethylatrazine

## Reactions
2 Atrazine + Oxygen <=> 2 Deisopropylatrazine + 2 Acetone (R05564)
2 Deethylatrazine + Oxygen <=> 2 Deisopropyldeethylatrazine + 2 Acetone (R05568)
